Regulation and roles of Cdc7 kinase under replication stress
Regulation and roles of Cdc7 kinase under replication stress. Masayuki Yamada, et al. Cell Cycle. 2014 Jun 15;13(12):1859-1866. PMC4111749, F2

Figure 2. A model for RAD18-dependent DNA repair pathway choice in response to genotoxic insults. RAD18 may function as a molecular switch for DDR pathway choice through alternating partner factors that bind to its RING domain.

Automatic matches of the figure's words to Homo sapiens gene names (unchecked): POLN, CDC7, RAD51C, RAD18, FANCD2
